# elongation of very long chain fatty acids protein 2
KEGG ortholog K10205
Symbol: ELOVL2
EC: 2.3.1.199

[Reactions catalysed]
- Malonyl-CoA + Acyl-CoA <=> 3-Oxoacyl-CoA + CoA + CO2 (R09419)
- Very-long-chain acyl-CoA + Malonyl-CoA <=> Very-long-chain 3-oxoacyl-CoA + CO2 + CoA (R10825)

[Pathways]
- Fatty acid elongation (map00062)
- Biosynthesis of unsaturated fatty acids (map01040)
- Metabolic pathways (map01100)
- Biosynthesis of secondary metabolites (map01110)
- Fatty acid metabolism (map01212)

[Modules]
- Fatty acid elongation in endoplasmic reticulum (M00415)

[Functional classification]
- KEGG Orthology (KO) > Brite Hierarchies > Protein families: metabolism > Lipid biosynthesis proteins
- Enzymes > 2. Transferases > 2.3  Acyltransferases > 2.3.1  Transferring groups other than aminoacyl groups > 2.3.1.199  very-long-chain 3-oxoacyl-CoA synthase
- Lipid biosynthesis proteins > Elongase > PUFA

[Genes in model organisms]
- Homo sapiens (human): ELOVL2
- Mus musculus (house mouse): Elovl2
- Rattus norvegicus (rat): Elovl2
- Danio rerio (zebrafish): elovl2

[Cross-references]
- GO: 0009922

[References]
- Tvrdik P et al. Role of a new mammalian gene family in the biosynthesis of very long chain fatty acids and sphingolipids. J Cell Biol 149:707-18 (2000) doi:10.1083/jcb.149.3.707
- Leonard AE et al. Identification and expression of mammalian long-chain PUFA elongation enzymes. Lipids 37:733-40 (2002) doi:10.1007/s11745-002-0955-6
